# Clesacostat tromethamine (USAN)
KEGG drug D11903

## Properties
- Formula: C28H30N4O5. C4H11NO3
- Exact mass: 623.2955
- Mol weight: 623.70

## Efficacy
- Acetyl-CoA carboxylase inhibitor

## Targets
- ACACA
- ACACB

## Pathways of the targets
- Fatty acid biosynthesis (hsa00061)
- Fatty acid metabolism (hsa01212)
- Insulin signaling pathway (hsa04910)
- Glucagon signaling pathway (hsa04922)

## Classification
- Target-based classification of drugs > Enzymes > Ligases (EC6) > Acetyl-CoA carboxylase > ACACA
- Target-based classification of drugs > Enzymes > Ligases (EC6) > Acetyl-CoA carboxylase > ACACB

## Comment
- Treatment of nonalcoholic steatohepatitis (NASH)
- Chemical structure group: DG03124

## Cross-references
- CAS: 2334472-62-5
- PubChem: 497620316
